# Cation channel sperm-associated protein 4 (gene CATSPER4, UniProt Q7RTX7, HMDBP07640, locus 1p35.3); also called CatSper4

Organism: Homo sapiens
Location: Multi-pass membrane protein; Cell projection; cilium; flagellum membrane
General function: Involved in ion channel activity
Specific function: Voltage-gated calcium channel that plays a central role in sperm cell hyperactivation. Controls calcium entry to mediate the hyperactivated motility, a step needed for sperm motility which is essential late in the preparation of sperm for fertilization. Activated by intracellular alkalinization
Domains: Ion_trans (PF00520)

## Associated metabolites
Calcium

## Gene Ontology
Component: cell part; membrane
Function: transmembrane transporter activity; substrate-specific transmembrane transporter activity; ion transmembrane transporter activity; ion channel activity; transporter activity
Process: transmembrane transport; establishment of localization; transport; ion transport

## References
PMID 15489334, PMID 16710414, PMID 17347248, PMID 12932298